Type: peptide

Targets:
1. FPR2 [FPR2] (agonist, full agonist; pEC50 6.0; human; PMID 11015447)
2. P2X7 [P2RX7] (allosteric modulator, positive; human; PMID 18765670)

Ligand: LL-37